Terpenoid biosynthesis in Zea diploperennis (Diploperennial teosinte)

Class: Secondary metabolite biosynthesis

Member: (E)-beta-farnesene synthase, UniProt C7E5V9, EC 4.2.3.47
  (2E,6E)-farnesyl diphosphate = (E)-beta-farnesene + diphosphate [RHEA:27425] PMID:19646721
  Cofactors: Mg(2+), Co(2+), Mn(2+)
  Location: Cytoplasm
  Function: Sesquiterpene cyclase catalyzing the production of sixfold more beta-farnesene than alpha-bergamotene from farnesyl diphosphate. Involved in indirect defense by producing volatile signals attracting natural enemies of herbivores.
